# Carfecillin
KEGG compound C11752
Also called: Carbenicillin phenyl

Properties
Formula: C23H22N2O6S
Exact mass: 454.1199
Mol weight: 454.50

Classification
Anatomical Therapeutic Chemical (ATC) classification > G GENITO URINARY SYSTEM AND SEX HORMONES > G01 GYNECOLOGICAL ANTIINFECTIVES AND ANTISEPTICS > G01A ANTIINFECTIVES AND ANTISEPTICS, EXCL. COMBINATIONS WITH CORTICOSTEROIDS > G01AA Antibiotics > G01AA08 Carfecillin
Drug groups > Antibacterial > DG01710  beta-Lactam antibiotic > DG01713  Penicillin skeleton group > DG01480  Penicillin > DG00443  Carfecillin

Comment
ATC code: G01AA08
Drug group: DG00443

Cross-references
CAS: 27025-49-6
PubChem: 13917
ChEBI: 3414
NIKKAJI: J10.419A
